An enzyme

[Reaction]
  ATP + salicylate + holo-[non-ribosomal peptide synthase] = AMP + diphosphate + salicyl-[non-ribosomal peptide synthase] (overall reaction)
  (1a) ATP + salicylate = diphosphate + (salicyl)adenylate
  (1b) (salicyl)adenylate + holo-[non-ribosomal peptide synthase] = AMP + salicyl-[non-ribosomal peptide synthase]

[Reactions in KEGG]
  (Salicyl)adenylate + Peptidyl-carrier protein <=> AMP + Salicyl-[peptidyl-carrier protein] (R12804)
  ATP + Salicylate + Peptidyl-carrier protein <=> AMP + Diphosphate + Salicyl-[peptidyl-carrier protein] (R12805)
  ATP + Salicylate <=> (Salicyl)adenylate + Diphosphate (R12640)

[Substrates]
  ATP; salicylate; holo-[non-ribosomal peptide synthase]; (salicyl)adenylate

[Products]
  AMP; diphosphate; salicyl-[non-ribosomal peptide synthase]; (salicyl)adenylate

[Pathways]
  Biosynthesis of siderophore group nonribosomal peptides (map01053)

Name of this enzyme: salicylate---[aryl-carrier protein] ligase
EC 6.2.1.61
Class: Ligases > Forming carbon-sulfur bonds > Acid-thiol ligases
Systematic name: salicylate:holo-[non-ribosomal peptide synthase] ligase
Also called: pmsE (gene name); pchD (gene name)

[Comment]
  The enzyme catalyses the activation of salicylate to (salicyl)adenylate, followed by the transfer of the activated compound to the free thiol of a phosphopantetheine arm of an aryl-carrier protein, which is often a domain of a larger non-ribosimal peptide synthase. The PmsE enzyme is involved in pseudomonine biosynthesis and transfers the activated salicylate first to itself, and then to a PmsG protein. The PchD enzyme is involved in pyochelin biosynthesis and transfers the activated salicylate directly to the PchE protein.

[Orthologs]
  salicylate---[aryl-carrier protein] ligase (pchD, K12238)

[History]
  EC 6.2.1.61 created 2019

[References]
  Quadri LE et al. Assembly of the Pseudomonas aeruginosa nonribosomal peptide siderophore pyochelin: In vitro reconstitution of aryl-4, 2-bisthiazoline synthetase activity from PchD, PchE, and PchF. Biochemistry 38:14941-54 (1999) PMID:10555976
  Sattely ES and Walsh CT. A latent oxazoline electrophile for N-O-C bond formation in pseudomonine biosynthesis. J Am Chem Soc 130:12282-4 (2008) PMID:18710233
